Possible Homo sapiens genes, matched automatically to the figure's text: LRP6, LRP5, APC, CTNNB1

Caption: Material stiffness-induced Wnt signaling. Binding of a Wnt ligand to the Frizzled receptor and LRP5/6 receptor activates the Wnt signaling pathway. Wnt causes translocation of Axin and the destruction complex adenomatous polyposis coli (APC) and glycogen synthase kinase 3 (GSK3) to the plasma membrane, inhibiting β-catenin degradation through the destruction complex. Dsh becomes activated and β-catenin accumulates in the cytoplasm. β-catenin translocates into the nucleus and promotes target gene expression of Wnt genes through binding TCF/LEF co-activators and further production of β-catenin. Increasing β-catenin leads to higher expression of type I collagen and decreased expression of type II collagen in CHs.
Paper: Mechanotransduction and Stiffness-Sensing: Mechanisms and Opportunities to Control Multiple Molecular Aspects of Cell Phenotype as a Design Cornerstone of Cell-Instructive Biomaterials for Articular Cartilage Repair. Mischa Selig, et al. Int J Mol Sci. 2020 Aug;21(15):5399. PMC7432012, F4
Pathway figure: Material stiffness-induced Wnt signaling
